Regulation of cytochrome-c oxidase activity enabled by atad3 Drer
GO-CAM causal activity model. Organism: Danio rerio.

Activities:
1. activity of atad3 [mutant phenotype: PMID 40234890]
   is causally upstream of or within regulation of cytochrome-c oxidase activity [mutant phenotype: PMID 40234890]

2. activity of atad3 [mutant phenotype: PMID 40234890]
   is causally upstream of or within mitochondrial respiratory chain complex II assembly [mutant phenotype: PMID 40234890]

3. activity of atad3 [mutant phenotype: PMID 40234890]
   is causally upstream of or within mitochondrial respiratory chain complex III assembly [mutant phenotype: PMID 40234890]

Gene products: atad3